Air Pollutants (part 26 of 49)
Mus musculus, Comparative Toxicogenomics Database, MeSH D000393

- [Air Pollutants results in increased abundance of Particulate Matter] which results in increased expression of MFSD6L mRNA (PMID 29883952)
- [Air Pollutants results in increased abundance of [Ozone co-treated with Soot]] which results in increased expression of MFSD9 mRNA (PMID 34911549)
- [Air Pollutants results in increased abundance of Ozone] which results in increased expression of MFSD9 mRNA (PMID 34911549)
- [Air Pollutants results in increased abundance of Particulate Matter] which results in increased expression of MGAT4B mRNA (PMID 32579111)
- [Air Pollutants results in increased abundance of Particulate Matter] which results in increased expression of MGAT5B mRNA (PMID 32579111)
- [Air Pollutants results in increased abundance of [Ozone co-treated with Soot]] which results in decreased expression of MGL2 mRNA (PMID 34911549)
- [Air Pollutants results in increased abundance of [Ozone co-treated with Soot]] which results in decreased expression of MGLL mRNA (PMID 34911549)
- [Air Pollutants results in increased abundance of Ozone] which results in decreased expression of MGLL mRNA (PMID 34911549)
- [Air Pollutants results in increased abundance of Particulate Matter] which results in decreased expression of MGLL mRNA (PMID 29883952)
- [Air Pollutants results in increased abundance of [Ozone co-treated with Soot]] which results in increased expression of MGMT mRNA (PMID 34911549)
- [Air Pollutants results in increased abundance of Particulate Matter] which results in increased expression of MGRN1 mRNA (PMID 32579111)
- [Air Pollutants results in increased abundance of Particulate Matter] which results in increased expression of MGST1 mRNA (PMID 32579111)
- [Air Pollutants results in increased abundance of [Ozone co-treated with Soot]] which results in increased expression of MGST2 mRNA (PMID 34911549)
- [Air Pollutants results in increased abundance of [Ozone co-treated with Soot]] which results in increased expression of MGST3 mRNA (PMID 34911549)
- [Air Pollutants results in increased abundance of Particulate Matter] which results in increased expression of MIAT mRNA (PMID 32579111)
- [Air Pollutants results in increased abundance of [Ozone co-treated with Soot]] which results in decreased expression of MIB2 mRNA (PMID 34911549)
- [Air Pollutants results in increased abundance of Particulate Matter] which results in increased expression of MIB2 mRNA (PMID 32579111)
- [Air Pollutants results in increased abundance of Particulate Matter] which results in increased expression of MICAL3 mRNA (PMID 32579111)
- [Air Pollutants results in increased abundance of Ozone] which results in decreased expression of MICALCL mRNA (PMID 27106289)
- [Air Pollutants results in increased abundance of Particulate Matter] which results in decreased expression of MICALL1 mRNA (PMID 29883952)
- [Air Pollutants results in increased abundance of [Ozone co-treated with Soot]] which results in increased expression of MICOS10 mRNA (PMID 34911549)
- [Air Pollutants results in increased abundance of Particulate Matter] which results in decreased expression of MID1 mRNA (PMID 29883952)
- [Air Pollutants results in increased abundance of [Ozone co-treated with Soot]] which results in decreased expression of MID2 mRNA (PMID 34911549)
- [Air Pollutants results in increased abundance of [Ozone co-treated with Soot]] which results in decreased expression of MIDEAS mRNA (PMID 34911549)
- [Air Pollutants results in increased abundance of Particulate Matter] which results in increased expression of MIDEAS mRNA (PMID 32579111)
- [Air Pollutants results in increased abundance of [Ozone co-treated with Soot]] which results in increased expression of MIF mRNA (PMID 34911549)
- [Air Pollutants results in increased abundance of Particulate Matter] which results in increased expression of MINDY4 mRNA (PMID 29883952)
- [Air Pollutants results in increased abundance of [Ozone co-treated with Soot]] which results in decreased expression of MINK1 mRNA (PMID 34911549)
- [Air Pollutants results in increased abundance of Particulate Matter] which results in increased expression of MINK1 mRNA (PMID 32579111)
- [Air Pollutants results in increased abundance of Particulate Matter] which results in decreased expression of MIR122 mRNA (PMID 34331613)
- [Air Pollutants results in increased abundance of Particulate Matter] which results in decreased expression of MIR1247 mRNA (PMID 34416640)
- [Air Pollutants results in increased abundance of Particulate Matter] which results in increased expression of MIR124A-1HG mRNA (PMID 32579111)
- [Air Pollutants results in increased abundance of Particulate Matter] which results in increased expression of MIR132 mRNA (PMID 29883952)
- [Air Pollutants results in increased abundance of Particulate Matter] which results in increased expression of MIR135B mRNA (PMID 34416640)
- [Air Pollutants results in increased abundance of Particulate Matter] which results in increased expression of MIR143 mRNA (PMID 34416640)
- [Air Pollutants results in increased abundance of Particulate Matter] which results in increased expression of MIR146B mRNA (PMID 34416640)
- [Air Pollutants results in increased abundance of Particulate Matter] which results in decreased expression of MIR149 mRNA (PMID 34331613, 34416640)
- [Air Pollutants results in increased abundance of Particulate Matter] which results in decreased expression of MIR151 mRNA (PMID 34416640)
- [Air Pollutants results in increased abundance of Particulate Matter] which results in decreased expression of MIR154 mRNA (PMID 29883952)
- [Air Pollutants results in increased abundance of Particulate Matter] which results in increased expression of MIR155 mRNA (PMID 34416640, 36008994)
- [Air Pollutants results in increased abundance of Particulate Matter] which results in increased expression of MIR15A mRNA (PMID 34416640)
- [Air Pollutants results in increased abundance of Particulate Matter] which results in decreased expression of MIR188 mRNA (PMID 34356074)
- [Air Pollutants results in increased abundance of Particulate Matter] which results in decreased expression of MIR1964 mRNA (PMID 34416640)
- [Air Pollutants results in increased abundance of Particulate Matter] which results in decreased expression of MIR1981 mRNA (PMID 34416640)
- [Air Pollutants results in increased abundance of Particulate Matter] which results in decreased expression of MIR19B-2 mRNA (PMID 29883952)
- [Air Pollutants results in increased abundance of Particulate Matter] which results in increased expression of MIR200C mRNA (PMID 34356074)
- [Air Pollutants results in increased abundance of Particulate Matter] which results in increased expression of MIR203 mRNA (PMID 34416640)
- [Air Pollutants results in increased abundance of Particulate Matter] which results in increased expression of MIR205 mRNA (PMID 34416640)
- [Air Pollutants results in increased abundance of Particulate Matter] which results in increased expression of MIR211 mRNA (PMID 34416640)
- [Air Pollutants results in increased abundance of Particulate Matter] which results in decreased expression of MIR214 mRNA (PMID 34356074)
- [Air Pollutants results in increased abundance of Particulate Matter] which results in increased expression of MIR215 mRNA (PMID 34416640)
- [Air Pollutants results in increased abundance of Particulate Matter] which results in decreased expression of MIR219C mRNA (PMID 34416640)
- [Air Pollutants results in increased abundance of Particulate Matter] which results in increased expression of MIR21A mRNA (PMID 34416640)
- [Air Pollutants results in increased abundance of Particulate Matter] which results in decreased expression of MIR222 mRNA (PMID 34416640)
- [Air Pollutants results in increased abundance of Particulate Matter] which results in decreased expression of MIR223HG mRNA (PMID 36008994)
- [Air Pollutants results in increased abundance of Particulate Matter] which results in increased expression of MIR23A mRNA (PMID 34356074)
- [Air Pollutants results in increased abundance of Particulate Matter] which results in decreased expression of MIR27A mRNA (PMID 34331613, 34416640)
- [Air Pollutants results in increased abundance of Particulate Matter] which results in increased expression of MIR27A mRNA (PMID 34356074)
- [Air Pollutants results in increased abundance of Particulate Matter] which results in decreased expression of MIR298 mRNA (PMID 29883952)
- [Air Pollutants results in increased abundance of Particulate Matter] which results in decreased expression of MIR3060 mRNA (PMID 34416640)
- [Air Pollutants results in increased abundance of Particulate Matter] which results in decreased expression of MIR3074-2 mRNA (PMID 34416640)
- [Air Pollutants results in increased abundance of Particulate Matter] which results in increased expression of MIR30D mRNA (PMID 34356074)
- [Air Pollutants results in increased abundance of Particulate Matter] which results in decreased expression of MIR3107 mRNA (PMID 34416640)
- [Air Pollutants results in increased abundance of Particulate Matter] which results in decreased expression of MIR3110 mRNA (PMID 34356074)
- [Air Pollutants results in increased abundance of Particulate Matter] which results in increased expression of MIR3110 mRNA (PMID 34416640)
- [Air Pollutants results in increased abundance of Particulate Matter] which results in decreased expression of MIR322 mRNA (PMID 34331613, 34356074)
- [Air Pollutants results in increased abundance of Particulate Matter] which results in decreased expression of MIR328 mRNA (PMID 34416640)
- [Air Pollutants results in increased abundance of Particulate Matter] which results in decreased expression of MIR329 mRNA (PMID 29883952)
- [Air Pollutants results in increased abundance of Particulate Matter] which results in increased expression of MIR329 mRNA (PMID 34416640)
- [Air Pollutants results in increased abundance of Particulate Matter] which results in increased expression of MIR342 mRNA (PMID 34356074)
- [Air Pollutants results in increased abundance of Particulate Matter] which results in increased expression of MIR344D-2 mRNA (PMID 29883952)
- [Air Pollutants results in increased abundance of Particulate Matter] which results in increased expression of MIR3473A mRNA (PMID 34356074)
- [Air Pollutants results in increased abundance of Particulate Matter] which results in decreased expression of MIR3474 mRNA (PMID 34331613)
- [Air Pollutants results in increased abundance of Particulate Matter] which results in decreased expression of MIR34B mRNA (PMID 34356074)
- [Air Pollutants results in increased abundance of Particulate Matter] which results in decreased expression of MIR351 mRNA (PMID 34416640)
- [Air Pollutants results in increased abundance of Particulate Matter] which results in decreased expression of MIR365-1 mRNA (PMID 29883952)
- [Air Pollutants results in increased abundance of Particulate Matter] which results in increased expression of MIR365-2 mRNA (PMID 34356074)
- [Air Pollutants results in increased abundance of Particulate Matter] which results in decreased expression of MIR376A mRNA (PMID 29883952)
- [Air Pollutants results in increased abundance of Particulate Matter] which results in increased expression of MIR376B mRNA (PMID 34356074)
- [Air Pollutants results in increased abundance of Particulate Matter] which results in decreased expression of MIR3969 mRNA (PMID 34356074)
- [Air Pollutants results in increased abundance of Particulate Matter] which results in increased expression of MIR434 mRNA (PMID 34331613)
- [Air Pollutants results in increased abundance of Particulate Matter] which results in increased expression of MIR449A mRNA (PMID 34416640)
- [Air Pollutants results in increased abundance of Particulate Matter] which results in increased expression of MIR449C mRNA (PMID 34416640)
- [[Air Pollutants results in increased abundance of Particulate Matter] which co-treated with Ovalbumin] results in decreased expression of MIR450-2 mRNA (PMID 36068749)
- [Air Pollutants results in increased abundance of Particulate Matter] which results in decreased expression of MIR450-2 mRNA (PMID 34356074)
- [Air Pollutants results in increased abundance of Particulate Matter] which results in increased expression of MIR466H mRNA (PMID 34356074)
- [Air Pollutants results in increased abundance of Particulate Matter] which results in decreased expression of MIR466I mRNA (PMID 34416640)
- [Air Pollutants results in increased abundance of Particulate Matter] which results in increased expression of MIR466K mRNA (PMID 34356074)
- [Air Pollutants results in increased abundance of Particulate Matter] which results in increased expression of MIR467E mRNA (PMID 29883952)
- [Air Pollutants results in increased abundance of Particulate Matter] which results in decreased expression of MIR486 mRNA (PMID 34356074, 34416640)
- [Air Pollutants results in increased abundance of Particulate Matter] which results in decreased expression of MIR499 mRNA (PMID 34356074)
- [Air Pollutants results in increased abundance of Particulate Matter] which results in decreased expression of MIR5108 mRNA (PMID 29883952)
- [Air Pollutants results in increased abundance of Particulate Matter] which results in decreased expression of MIR511 mRNA (PMID 34356074)
- [Air Pollutants results in increased abundance of Particulate Matter] which results in increased expression of MIR511 mRNA (PMID 34416640)
- [Air Pollutants results in increased abundance of Particulate Matter] which results in increased expression of MIR5120 mRNA (PMID 29883952)
- [Air Pollutants results in increased abundance of Particulate Matter] which results in decreased expression of MIR541 mRNA (PMID 29883952)
- [Air Pollutants results in increased abundance of Particulate Matter] which results in decreased expression of MIR5619 mRNA (PMID 34356074)
- [Air Pollutants results in increased abundance of Particulate Matter] which results in decreased expression of MIR6239 mRNA (PMID 34356074)
- [Air Pollutants results in increased abundance of Particulate Matter] which results in increased expression of MIR6539 mRNA (PMID 34356074)
- [Air Pollutants results in increased abundance of Particulate Matter] which results in decreased expression of MIR667 mRNA (PMID 29883952)
- [Air Pollutants results in increased abundance of Particulate Matter] which results in decreased expression of MIR669D mRNA (PMID 29883952)
- [Air Pollutants results in increased abundance of Particulate Matter] which results in decreased expression of MIR674 mRNA (PMID 34416640)
- [Air Pollutants results in increased abundance of Particulate Matter] which results in decreased expression of MIR676 mRNA (PMID 34416640)
- [Air Pollutants results in increased abundance of Particulate Matter] which results in increased expression of MIR677 mRNA (PMID 34416640)
- [Air Pollutants results in increased abundance of Particulate Matter] which results in decreased expression of MIR700 mRNA (PMID 34356074)
- [Air Pollutants results in increased abundance of Particulate Matter] which results in increased expression of MIR7043 mRNA (PMID 34356074)
- [Air Pollutants results in increased abundance of Particulate Matter] which results in decreased expression of MIR708 mRNA (PMID 34356074)
- [Air Pollutants results in increased abundance of Particulate Matter] which results in decreased expression of MIR7649 mRNA (PMID 34356074)
- [Air Pollutants results in increased abundance of Particulate Matter] which results in increased expression of MIR7654 mRNA (PMID 34356074)
- [Air Pollutants results in increased abundance of Particulate Matter] which results in increased expression of MIR7B mRNA (PMID 34356074)
- [Air Pollutants results in increased abundance of Particulate Matter] which results in increased expression of MIR877 mRNA (PMID 34356074)
- [Air Pollutants results in increased abundance of Particulate Matter] which affects the expression of MIR9-1 mRNA (PMID 32636363)
- [Air Pollutants results in increased abundance of Particulate Matter] which results in increased expression of MIR92-1 mRNA (PMID 34416640)
- [Air Pollutants results in increased abundance of Particulate Matter] which results in decreased expression of MIRLET7D mRNA (PMID 34416640)
- [Air Pollutants results in increased abundance of [Ozone co-treated with Soot]] which results in increased expression of MIS18A mRNA (PMID 34911549)
- [Air Pollutants results in increased abundance of [Ozone co-treated with Soot]] which results in increased expression of MIS18BP1 mRNA (PMID 34911549)
- [Air Pollutants results in increased abundance of Ozone] which results in increased expression of MIS18BP1 mRNA (PMID 27106289, 34911549)
- [Air Pollutants results in increased abundance of Particulate Matter] which results in decreased expression of MIS18BP1 mRNA (PMID 36008994)
- [Air Pollutants results in increased abundance of Particulate Matter] which results in decreased expression of MISP mRNA (PMID 29883952)
- [Air Pollutants results in increased abundance of [Ozone co-treated with Soot]] which results in increased expression of MIX23 mRNA (PMID 34911549)
- [Air Pollutants results in increased abundance of [Ozone co-treated with Soot]] which results in increased expression of MKI67 mRNA (PMID 34911549)
- [Air Pollutants results in increased abundance of [Ozone co-treated with Soot]] which results in increased expression of MKI67 protein (PMID 34911549)
- [Air Pollutants results in increased abundance of Ozone] which results in increased expression of MKI67 mRNA (PMID 27106289, 34911549)
- [Air Pollutants results in increased abundance of Particulate Matter] which results in decreased expression of MKI67 mRNA (PMID 36008994)
- [Air Pollutants results in increased abundance of Particulate Matter] which results in increased expression of MKKS mRNA (PMID 32579111)
- [Air Pollutants results in increased abundance of [Ozone co-treated with Soot]] which results in decreased expression of MKRN1 mRNA (PMID 34911549)
- [Air Pollutants results in increased abundance of Ozone] which results in decreased expression of MKRN1 mRNA (PMID 34911549)
- [Air Pollutants results in increased abundance of Soot] which results in increased expression of MKRN1 mRNA (PMID 34911549)
- [Air Pollutants results in increased abundance of Ozone] which results in increased expression of MKRN2OS mRNA (PMID 34911549)
- [Air Pollutants results in increased abundance of Particulate Matter] which results in decreased expression of MLC1 mRNA (PMID 29883952)
- [Air Pollutants results in increased abundance of Particulate Matter] which results in increased expression of MLC1 mRNA (PMID 32579111)
- [Air Pollutants results in increased abundance of [Ozone co-treated with Soot]] which results in increased expression of MLF1 mRNA (PMID 34911549)
- [Air Pollutants results in increased abundance of Particulate Matter] which results in increased expression of MLKL mRNA (PMID 36008994)
- [Air Pollutants results in increased abundance of Particulate Matter] which results in increased expression of MLLT1 mRNA (PMID 32579111)
- [Air Pollutants results in increased abundance of Particulate Matter] which results in increased expression of MLLT11 mRNA (PMID 32780721)
- [Air Pollutants results in increased abundance of [Ozone co-treated with Soot]] which results in decreased expression of MLLT6 mRNA (PMID 34911549)
- [Air Pollutants results in increased abundance of Particulate Matter] which results in increased expression of MLLT6 mRNA (PMID 32579111)
- [Air Pollutants results in increased abundance of [Ozone co-treated with Soot]] which results in increased expression of MLPH mRNA (PMID 34911549)
- [Air Pollutants results in increased abundance of Particulate Matter] which results in increased expression of MLPH mRNA (PMID 39002939)
- [Air Pollutants results in increased abundance of [Ozone co-treated with Soot]] which results in decreased expression of MLXIP mRNA (PMID 34911549)
- [Air Pollutants results in increased abundance of [Ozone co-treated with Soot]] which results in increased expression of MMACHC mRNA (PMID 34911549)
- [Air Pollutants results in increased abundance of Particulate Matter] which results in increased expression of MMADHC mRNA (PMID 32579111)
- [Air Pollutants results in increased abundance of Particulate Matter] which results in decreased expression of MMD mRNA (PMID 29883952)
- [Air Pollutants results in increased abundance of Ozone] which results in increased expression of MMGT1 mRNA (PMID 34911549)
- [Air Pollutants results in increased abundance of [Ozone co-treated with Soot]] which results in increased expression of MMP11 mRNA (PMID 34911549)
- [Air Pollutants results in increased abundance of [Ozone co-treated with Soot]] which results in increased expression of MMP12 mRNA (PMID 34911549)
- [Air Pollutants results in increased abundance of Ozone] which results in increased expression of MMP12 mRNA (PMID 27106289, 34911549)
- [Air Pollutants results in increased abundance of Ozone] which results in increased expression of MMP13 protein (PMID 23019345)
- [Air Pollutants results in increased abundance of Particulate Matter] which results in increased expression of MMP13 mRNA (PMID 36008994)
- [Air Pollutants results in increased abundance of [Ozone co-treated with Soot]] which results in increased expression of MMP14 mRNA (PMID 34911549)
- [Air Pollutants results in increased abundance of Ozone] which results in increased expression of MMP14 mRNA (PMID 34911549)
- [Air Pollutants results in increased abundance of [Ozone co-treated with Soot]] which results in decreased expression of MMP15 mRNA (PMID 34911549)
- [Air Pollutants results in increased abundance of Ozone] which results in decreased expression of MMP16 mRNA (PMID 34911549)
- [Air Pollutants results in increased abundance of Particulate Matter] which results in increased expression of MMP17 mRNA (PMID 32579111)
- [Air Pollutants results in increased abundance of Ozone] which results in increased expression of MMP2 mRNA (PMID 34911549)
- [Air Pollutants results in increased abundance of Ozone] which results in decreased expression of MMP21 mRNA (PMID 27106289)
- [Air Pollutants results in increased abundance of Particulate Matter] which results in increased expression of MMP24 mRNA (PMID 32579111)
- [Air Pollutants results in increased abundance of Ozone] which results in increased expression of MMP25 mRNA (PMID 27106289)
- [Air Pollutants results in increased abundance of Soot] which results in increased expression of MMP25 mRNA (PMID 34911549)
- [Air Pollutants results in increased abundance of [Ozone co-treated with Soot]] which results in decreased expression of MMP28 mRNA (PMID 34911549)
- [Air Pollutants results in increased abundance of Ozone] which results in decreased expression of MMP28 mRNA (PMID 34911549)
- [Air Pollutants results in increased abundance of Particulate Matter] which results in decreased expression of MMP28 mRNA (PMID 29883952)
- [Air Pollutants results in increased abundance of Ozone] which results in increased expression of MMP3 mRNA (PMID 34911549)
- [[Air Pollutants results in increased abundance of Particulate Matter] which co-treated with Ovalbumin] results in increased expression of MMP3 mRNA (PMID 32846909)
- [Air Pollutants results in increased abundance of Particulate Matter] which results in increased expression of MMP3 mRNA (PMID 30682754)
- [Air Pollutants results in increased abundance of [Ozone co-treated with Soot]] which results in increased expression of MMP8 mRNA (PMID 34911549)
- [Air Pollutants results in increased abundance of Soot] which results in increased expression of MMP8 mRNA (PMID 34911549)
- [Air Pollutants results in increased abundance of Ozone] which results in increased expression of MMP9 mRNA (PMID 26731380)
- [Air Pollutants results in increased abundance of Particulate Matter] which results in increased expression of MMP9 mRNA (PMID 36008994)
- [Air Pollutants results in increased abundance of Soot] which results in increased expression of MMP9 mRNA (PMID 34911549)
- sodium bisulfide inhibits the reaction [[Air Pollutants results in increased abundance of Ozone] which results in increased expression of MMP9 mRNA] (PMID 26731380)
- [Air Pollutants results in increased abundance of Ozone] which results in decreased expression of MMRN2 mRNA (PMID 34911549)
- [Air Pollutants results in increased abundance of [Ozone co-treated with Soot]] which results in increased expression of MMS22L mRNA (PMID 34911549)
- [Air Pollutants results in increased abundance of Ozone] which results in increased expression of MMS22L mRNA (PMID 27106289)
- [Air Pollutants results in increased abundance of Soot] which results in increased expression of MMS22L mRNA (PMID 34911549)
- [Air Pollutants results in increased abundance of Particulate Matter] which results in increased expression of MMUT mRNA (PMID 32579111)
- [Air Pollutants results in increased abundance of Particulate Matter] which results in increased expression of MN1 mRNA (PMID 32579111)
- [Air Pollutants results in increased abundance of [Ozone co-treated with Soot]] which results in increased expression of MND1 mRNA (PMID 34911549)
- [Air Pollutants results in increased abundance of [Ozone co-treated with Soot]] which results in decreased expression of MNDAL mRNA (PMID 34911549)
- [Air Pollutants results in increased abundance of Particulate Matter] which results in increased expression of MNDAL mRNA (PMID 36008994)
- [Air Pollutants results in increased abundance of [Ozone co-treated with Soot]] which results in increased expression of MNS1 mRNA (PMID 34911549)
- [Air Pollutants results in increased abundance of Particulate Matter] which affects the expression of MOB3B mRNA (PMID 32636363)
- [Air Pollutants results in increased abundance of [Ozone co-treated with Soot]] which results in decreased expression of MOCS1 mRNA (PMID 34911549)
- [Air Pollutants results in increased abundance of Particulate Matter] which results in increased expression of MOG mRNA (PMID 32579111)
- [Air Pollutants results in increased abundance of Particulate Matter] which results in increased expression of MOK mRNA (PMID 29883952)
- [Air Pollutants results in increased abundance of [Ozone co-treated with Soot]] which results in increased expression of MORC1 mRNA (PMID 34911549)
- [Air Pollutants results in increased abundance of Particulate Matter] which results in increased expression of MORC2A mRNA (PMID 32579111)
- [Air Pollutants results in increased abundance of [Ozone co-treated with Soot]] which results in increased expression of MORN4 mRNA (PMID 34911549)
- [Air Pollutants results in increased abundance of [Ozone co-treated with Soot]] which results in increased expression of MORN5 mRNA (PMID 34911549)
- [Air Pollutants results in increased abundance of Ozone] which results in increased expression of MORN5 mRNA (PMID 34911549)
- [Air Pollutants results in increased abundance of Particulate Matter] which results in increased expression of MOV10 mRNA (PMID 32579111)
- [Air Pollutants results in increased abundance of Particulate Matter] which results in increased expression of MPC1 mRNA (PMID 32579111)
- [Air Pollutants results in increased abundance of [Ozone co-treated with Soot]] which results in decreased expression of MPDZ mRNA (PMID 34911549)
- [Air Pollutants results in increased abundance of [Ozone co-treated with Soot]] which affects the expression of MPEG1 mRNA (PMID 34911549)
- [Air Pollutants results in increased abundance of Ozone] which results in increased expression of MPEG1 mRNA (PMID 34911549)
- [Air Pollutants results in increased abundance of Soot] which results in increased expression of MPEG1 mRNA (PMID 34911549)
- [Air Pollutants results in increased abundance of [Ozone co-treated with Soot]] which results in increased expression of MPI mRNA (PMID 34911549)
- [Air Pollutants results in increased abundance of [Ozone co-treated with Soot]] which results in decreased expression of MPIG6B mRNA (PMID 34911549)
- [Air Pollutants results in increased abundance of Ozone] which results in decreased expression of MPIG6B mRNA (PMID 34911549)
- [Air Pollutants results in increased abundance of Soot] which results in increased expression of MPIG6B mRNA (PMID 34911549)
- [Air Pollutants results in increased abundance of Particulate Matter] which results in increased expression of MPO mRNA (PMID 20932730)
- Polyphenols inhibits the reaction [[Air Pollutants results in increased abundance of Particulate Matter] which results in increased expression of MPO mRNA] (PMID 20932730)
- [Air Pollutants results in increased abundance of Particulate Matter] which results in increased expression of MPP2 mRNA (PMID 32579111)
- [Air Pollutants results in increased abundance of Ozone] which results in increased expression of MPP7 mRNA (PMID 34911549)
- [Air Pollutants results in increased abundance of [Ozone co-treated with Soot]] which results in decreased expression of MPPED2 mRNA (PMID 34911549)
- [Air Pollutants results in increased abundance of Ozone] which results in decreased expression of MPPED2 mRNA (PMID 27106289)
- [Air Pollutants results in increased abundance of Ozone] which results in decreased expression of MPV17L mRNA (PMID 27106289)
- [Air Pollutants results in increased abundance of [Ozone co-treated with Soot]] which results in increased expression of MPZL2 mRNA (PMID 34911549)
- [Air Pollutants results in increased abundance of Ozone] which results in increased expression of MPZL2 mRNA (PMID 34911549)
- [Air Pollutants results in increased abundance of [Ozone co-treated with Soot]] which results in increased expression of MPZL3 mRNA (PMID 34911549)
